Automatic matches of the figure's words to Homo sapiens gene names (unchecked): GRB2, GAB1, BRAF, STAT3, MTOR

Caption: FGF signalling pathway: The FGF signalling pathway demonstrates significant cross‐talk with established oncogenic pathways in GIST, particularly through its parallel activation of the PI3K/AKT/mTOR and RAS/MAPK cascades. These pathways are similarly engaged by mutant KIT/PDGFRA receptors in GIST pathogenesis, creating potential bypass mechanisms that may contribute to tyrosine kinase inhibitor resistance. The convergence of FGF signalling with core GIST driver pathways at multiple nodes—including PI3K, AKT, mTOR, and ERK—suggests that co‐targeting FGF signalling alongside KIT/PDGFRA could represent a promising therapeutic strategy, particularly in cases where monotherapy resistance develops through alternative pathway activation
Paper: The Mechanisms of Imatinib Resistance in Gastrointestinal Stromal Tumours: Theoretical Basis and Therapeutic Aspect. Nuerbiye Abudurexiti, et al. J Cell Mol Med. 2025 Nov;29(21). PMC12613292, F4
Pathway figure: FGF signalling pathway: The FGF signalling pathway demonstrates significant cross‐talk with established oncogenic pathways in GIST, particularly through its parallel activation of the PI3K/AKT/mTOR and RAS/MAPK cascades
